Caption: When MoRgs7 forms hydrophobic interaction with hydrophobic surface, MoCrn1 interacts with MoRgs7, MoMagA and MoCap1 and directs them to endocytic sites. Subsequently MoRgs7 couples with MoMagA to undergo endocytosis to late endosomes. As MoMagA dissociates from Gβ and Gγ subunits and becomes GTP bound MoMagA, MoRgs7 and MoMagA function to promote MoMac1 activation and cAMP signaling, which led to the proper appressorium development and pathogenicity. To sustain signal transduction, MoMip11 that interacts to MoRgs7 can inhibit MoRgs7 interacting with GTP bound MoMagA to prevent GTP hydrolysis in MoMagA. As MoRgs7 and MoMagA are sent back to the PM via recycling pathways, MoMagA binds to Gβ-Gγ again following GTP hydrolysis in MoMagA.
Paper: The seven transmembrane domain protein MoRgs7 functions in surface perception and undergoes coronin MoCrn1-dependent endocytosis in complex with Gα subunit MoMagA to promote cAMP signaling and appressorium formation in Magnaporthe oryzae. Xiao Li, et al. PLoS Pathog. 2019 Feb;15(2):e1007382. PMC6405168, F10
Pathway figure: The seven transmembrane domain protein MoRgs7 functions in surface perception and undergoes coronin MoCrn1-dependent endocytosis in complex with GA subunit MoMagA to promote cAMP signaling and appressorium formation in Magnaporthe oryzae
